IolR regulon
Corynebacterium glutamicum ATCC 13032, RegPrecise 3

Biological process: Inositol utilization
Regulator family: GntR/Others
Regulator locus tag: cg0196
Regulog: IolR - Corynebacteriaceae
Regulator type: Transcription factor
Size: 16 genes in 6 operons
Method: comparative genomics reconstruction; positions are relative to the first gene's start codon

Regulated operons:
Operon glgA
  Site: AAATTGTCTAAACATCGT at -103 (score 4)
  glgA (cg1268): Predicted glycogen synthase, ADP-glucose transglucosylase (EC 2.4.1.21), Actinobacterial type
Operon iolT1
  Site: CGATTGACGGGACATATC at -124 (score 4)
  iolT1 (cg0223): Myo-inositol transporter, MFS family
Operon iolG2-iolE2
  Site: CTATTGACAGGACATTTA at -118 (score 4.1)
  iolG2 (cg0211): Inositol 2-dehydrogenase (EC 1.1.1.18 )
  iolE2 (cg0212): Inosose dehydratase (EC 4.2.1.44)
Operon iolR2
  Site: TAAATGTCCTGTCAATAG at -39 (score 4.1)
  iolR2 (cg0210): Transcriptional regulator for inositol utilization, LacI family
Operon iolR
  Sites: ATAATGTCAGATCAATAA at -150 (score 4); CAAATGTCCTAACACATT at -56 (score 4)
  iolR (cg0196): Inositol utilization transcriptional regulator, GntR family
Operon iolC-iolJ-iolA-iolB-iolD-iolE-iolG-iolH-iolP-oxiA
  Sites: GCTTTGTCAGGACAATGT at -27 (score 5.1); TTATTGTCATGACATGCG at -8 (score 4.7)
  iolC (cg0197): 5-keto-2-deoxygluconokinase (EC 2.7.1.92)
  iolJ (cg0198): 5-keto-2-deoxy-D-gluconate-6 phosphate aldolase (EC 4.1.2.29)
  iolA (cg0199): Methylmalonate-semialdehyde dehydrogenase (EC 1.2.1.27)
  iolB (cg0201): 5-deoxy-glucuronate isomerase (EC 5.3.1.-)
  iolD (cg0202): Epi-inositol hydrolase (EC 3.7.1.-)
  iolE (cg0203): Inosose dehydratase (EC 4.2.1.44)
  iolG (cg0204): Inositol 2-dehydrogenase (EC 1.1.1.18 )
  iolH (cg0205): putative sugar-phosphate epimerase/isomerase IolH
  iolP (cg0206): major facilitator family sugar permease
  oxiA (cg0207): putative myo-inositol 2-dehydrogenase
